A KEGG ortholog group

Pathways:
  ABC transporters (map02010)

Functional classification:
  KEGG Orthology (KO) > Brite Hierarchies > Protein families: signaling and cellular processes > Transporters
  Transporters > ABC transporters, prokaryotic type > Phosphate and amino acid transporters > Arginine/lysine/histidine/glutamine transporter

The ortholog described above: arginine/lysine/histidine/glutamine transport system substrate-binding and permease protein
KEGG ortholog K17062
Symbol: bgtB

Genes in model organisms:
  Synechocystis sp. PCC 6803: glnH_glnP

Cross-references:
  COG: COG0834 COG0765
  TC: 3.A.1.3.12 3.A.1.3.17

References:
  Quintero MJ et al. Identification of genes encoding amino acid permeases by inactivation of selected ORFs from the Synechocystis genomic sequence. Genome Res 11:2034-40 (2001) doi:10.1101/gr.196301
  Pernil R et al. ABC-type amino acid uptake transporters Bgt and N-II of Anabaena sp. strain PCC 7120 share an ATPase subunit and are expressed in vegetative cells and heterocysts. Mol Microbiol 67:1067-80 (2008) doi:10.1111/j.1365-2958.2008.06107.x
